MNXR102136: 4 oxalcitromalate aldolase

Reaction: 4-oxalcitromalate (MNXM114347) = pyruvate (MNXM23) + oxaloacetate (MNXM46)
Not balanced or not checked.
EC numbers: 4.1.3.17 (4-hydroxy-4-methyl-2-oxoglutarate aldolase)

The same reaction in each source database:
- BiGG OCAALD (4 oxalcitromalate aldolase): Oxaloacetate + Pyruvate = 4-oxalcitromalate
- ModelSEED rxn12707 (4-oxalcitromalate aldolase; OCAALD): 4-oxalcitromalate = Pyruvate + Oxaloacetate
